Curated chemical-gene interactions, Comparative Toxicogenomics Database
Organism: Drosophila melanogaster

The compound results in increased expression of mRNA:
- Cdk1, Irbp, Pvr, Ref2, tefu (PMID 25543212)
- Debcl, hid, p53, rpr (PMID 35307728)
- Ctr1B (PMID 19040355)
- MtnA (PMID 17290228)
- MtnB (PMID 16716195)

The compound results in increased expression of:
- MtnA, MtnB, MtnC, MtnD (PMID 16508004)

The compound results in decreased expression of mRNA:
- Diap1, Sce, sesB (PMID 35307728)

The compound binds to protein:
- MtnA, MtnB (PMID 16508004)

The compound affects the localization of protein:
- MTF-1 (PMID 23012419)

The compound results in increased expression of protein:
- MtnB (PMID 16716195)

Interactions in context:
- the compound promotes the reaction [MTF-1 protein binds to 18W gene] (PMID 23012419)
- [the compound Chloride results in increased abundance of the compound] which results in increased expression of BAZ mRNA (PMID 34508823)
- [the compound Chloride results in increased abundance of the compound] which results in increased expression of BETATUB60D mRNA (PMID 34508823)
- MEKK1 mutant form inhibits the reaction [the compound results in increased phosphorylation of and results in increased activity of BSK protein] (PMID 16451733)
- Copper inhibits the reaction [CTR1B protein mutant form results in increased susceptibility to the compound] (PMID 19040355)
- CTR1B protein affects the susceptibility to the compound (PMID 19040355)
- CTR1B protein mutant form results in increased susceptibility to the compound (PMID 19040355)
- MED26 affects the reaction [the compound results in increased expression of MTNA mRNA] (PMID 23012419)
- [the compound Chloride results in increased abundance of the compound] which results in increased expression of MT2 mRNA (PMID 34508823)
- the compound promotes the reaction [MTF-1 protein binds to MTNA promoter] (PMID 23012419)
- the compound promotes the reaction [MTF-1 protein binds to PSF1 gene] (PMID 23012419)
- the compound promotes the reaction [MTF-1 protein binds to SLL gene] (PMID 23012419)
- MTF-1 results in decreased susceptibility to the compound (PMID 16508004)
- MTNB protein results in decreased susceptibility to the compound (PMID 16716195)
- MTNE protein results in increased susceptibility to the compound (PMID 21870250)
- PRX2 protein results in decreased susceptibility to the compound (PMID 12556226)
- PRX3 protein results in decreased susceptibility to the compound (PMID 12556226)
- [the compound Chloride results in increased abundance of the compound] which results in decreased expression of TJ mRNA (PMID 34508823)

Effects on cell and tissue processes:
- the compound results in increased detection of oxidative stress (PMID 35307728)
- [the compound results in increased detection of oxidative stress] which results in increased abundance of Reactive Oxygen Species (PMID 35307728)
- the compound results in increased DNA catabolic process, endonucleolytic (PMID 35307728)
- [the compound Chloride results in increased abundance of the compound] which affects ecdysone metabolic process, in Body Regions (PMID 34508823)
- [[the compound Chloride results in increased abundance of the compound] which affects ecdysone metabolic process] which results in decreased abundance of Ecdysterone, in Body Regions (PMID 34508823)
- [the compound Chloride results in increased abundance of the compound] which affects eclosion (PMID 34508823)
- the compound affects epigenetic regulation of gene expression (PMID 34508823)
- [the compound affects epigenetic regulation of gene expression] which results in increased expression of MT2 mRNA, in Ovary (PMID 34508823)
- [the compound affects epigenetic regulation of gene expression] which results in increased expression of MT2 mRNA, in Testis (PMID 34508823)
- [the compound Chloride results in increased abundance of the compound] which affects juvenile hormone metabolic process, in Body Regions (PMID 34508823)
- [[the compound Chloride results in increased abundance of the compound] which affects juvenile hormone metabolic process] which results in decreased abundance of Juvenile Hormones, in Body Regions (PMID 34508823)
- [the compound Chloride results in increased abundance of the compound] which affects larval development, in Body Regions (PMID 34508823)
- the compound results in decreased larval locomotory behavior (PMID 35307728)
- the compound results in decreased peristalsis (PMID 35307728)
- [the compound Chloride results in increased abundance of the compound] which affects pupation (PMID 34508823)

Compound: Cadmium (MeSH D002104)
